Trifarotene Predicted Metabolism Pathway new (PW176155)

Organism: Homo sapiens
Category: Metabolic

Summary:
Metabolites of Trifarotene are predicted with biotransformer.

Proteins:
Cytochrome P450 3A4 (CYP3A4, P08684)

Compounds and other labels in the diagram:
Liver

References:
PMID 35536252